Plant Preparations
Homo sapiens, Comparative Toxicogenomics Database, MeSH D028321

Plant Preparations results in increased expression of mRNA:
- CAT, GPX3, HMOX1, NFE2L2, NQO1, PRDX3, PRDX4, SOD1 (PMID 26597533)
- IDO1, IFNG (PMID 19167098)
- CYP2C9 (PMID 26530625)

Plant Preparations results in increased expression of protein:
- HMOX1, NFE2L2, NQO1, PRDX3, PRDX4, SOD1 (PMID 26597533)
- BDNF (PMID 15500971)

Plant Preparations results in decreased expression of mRNA:
- CYBA, CYBB, NCF1 (PMID 19450372)
- CYP1A2, CYP2B6, CYP3A4 (PMID 26530625)

Plant Preparations results in decreased expression of protein:
- CYBA, CYBB, NCF1 (PMID 19450372)
- GATA3 (PMID 15330010)

Plant Preparations results in increased activity of protein:
- ESR1, ESR2 (PMID 17935960)
- IDO1 (PMID 19167098)
- PON1 (PMID 15158307)

Plant Preparations results in increased cleavage of protein:
- CASP3 (PMID 29698619)
- CASP9 (PMID 27262837)
- PARP1 (PMID 15369734)

Plant Preparations results in decreased activity of protein:
- CYP2C9 (PMID 26530625)
- CYP3A4 (PMID 15937564)
- TSHR (PMID 14759065)

Plant Preparations results in increased secretion of protein:
- IFNG, TNF (PMID 12127238)
- INS (PMID 20937162)

Plant Preparations analog results in increased expression of mRNA:
- ABCB1, CYP3A4 (PMID 19148864)

Plant Preparations results in increased phosphorylation of protein:
- BAD, TP53 (PMID 27262837)

Plant Preparations results in increased expression of protein modified form:
- H2AX (PMID 23747414)

Plant Preparations binds to protein:
- LRP1 (PMID 27262837)

Interactions in context:
- A2M protein results in decreased uptake of Plant Preparations (PMID 27262837)
- LRP1 protein promotes the reaction [Plant Preparations results in increased phosphorylation of BAD protein] (PMID 27262837)
- [pifithrin results in increased susceptibility to Plant Preparations] which results in increased cleavage of CASP3 protein (PMID 29698619)
- Plant Preparations results in increased cleavage of and results in increased activity of CASP3 protein (PMID 15369734)
- LRP1 protein promotes the reaction [Plant Preparations results in increased cleavage of CASP9 protein] (PMID 27262837)
- Plant Preparations results in increased expression of [CNR1 protein binds to HTR2A protein] (PMID 29294249)
- COMT gene polymorphism affects the susceptibility to Plant Preparations (PMID 17602170)
- CYP1B1 gene polymorphism affects the susceptibility to Plant Preparations (PMID 17602170)
- [Isosorbide Dinitrate co-treated with Plant Preparations] results in decreased expression of EDN1 mRNA (PMID 15719745)
- Fulvestrant inhibits the reaction [Plant Preparations results in increased activity of ESR2 protein] (PMID 17935960)
- GSTT1 gene polymorphism affects the susceptibility to Plant Preparations (PMID 17602170)
- AM 281 inhibits the reaction [Dronabinol inhibits the reaction [Plant Preparations results in increased activity of IDO1 protein]] (PMID 19167098)
- AM 281 inhibits the reaction [Plant Preparations results in increased activity of IDO1 protein] (PMID 19167098)
- AM 281 promotes the reaction [Cannabidiol inhibits the reaction [Plant Preparations results in increased activity of IDO1 protein]] (PMID 19167098)
- Cannabidiol inhibits the reaction [Plant Preparations results in increased activity of IDO1 protein] (PMID 19167098)
- Cannabidiol inhibits the reaction [[Plant Preparations results in increased activity of IDO1 protein] which results in increased abundance of Neopterin] (PMID 19167098)
- Cannabidiol inhibits the reaction [Plant Preparations results in increased expression of IDO1 mRNA] (PMID 19167098)
- Dronabinol inhibits the reaction [Plant Preparations results in increased activity of IDO1 protein] (PMID 19167098)
- Dronabinol inhibits the reaction [[Plant Preparations results in increased activity of IDO1 protein] which results in increased abundance of Neopterin] (PMID 19167098)
- Dronabinol inhibits the reaction [Plant Preparations results in increased expression of IDO1 mRNA] (PMID 19167098)
- iodopravadoline inhibits the reaction [Dronabinol inhibits the reaction [Plant Preparations results in increased activity of IDO1 protein]] (PMID 19167098)
- iodopravadoline inhibits the reaction [Plant Preparations results in increased activity of IDO1 protein] (PMID 19167098)
- iodopravadoline promotes the reaction [Cannabidiol inhibits the reaction [Plant Preparations results in increased activity of IDO1 protein]] (PMID 19167098)
- [Plant Preparations results in increased activity of IDO1 protein] which results in increased abundance of Neopterin (PMID 19167098)
- Cannabidiol affects the reaction [Plant Preparations results in increased secretion of IFNG protein] (PMID 19167098)
- Cannabidiol inhibits the reaction [Plant Preparations results in increased expression of IFNG mRNA] (PMID 19167098)
- Dronabinol affects the reaction [Plant Preparations results in increased secretion of IFNG protein] (PMID 19167098)
- Dronabinol inhibits the reaction [Plant Preparations results in increased expression of IFNG mRNA] (PMID 19167098)
- Plant Preparations promotes the reaction [Plant Preparations results in increased secretion of IFNG protein] (PMID 12127238)
- capsiate analog inhibits the reaction [[Tetradecanoylphorbol Acetate co-treated with Plant Preparations] results in increased activity of IKBKG protein] (PMID 12115659)
- [Tetradecanoylphorbol Acetate co-treated with Plant Preparations] results in increased activity of IKBKG protein (PMID 12115659)
- Plant Preparations inhibits the reaction [[Tetradecanoylphorbol Acetate co-treated with Calcimycin] results in increased expression of IL1B mRNA] (PMID 24131540)
- Plant Preparations inhibits the reaction [[Tetradecanoylphorbol Acetate co-treated with Calcimycin] results in increased expression of IL1B protein] (PMID 24131540)
- Plant Preparations inhibits the reaction [[Tetradecanoylphorbol Acetate co-treated with Calcimycin] results in increased expression of IL6 mRNA] (PMID 24131540)
- Plant Preparations inhibits the reaction [[Tetradecanoylphorbol Acetate co-treated with Calcimycin] results in increased expression of IL6 protein] (PMID 24131540)
- LRP1 protein binds to and results in increased uptake of Plant Preparations (PMID 27262837)
- LRP1 protein promotes the reaction [Plant Preparations results in increased phosphorylation of TP53 protein] (PMID 27262837)
- [Tetradecanoylphorbol Acetate co-treated with Plant Preparations] results in increased phosphorylation of MAPK1 protein (PMID 12115659)
- [Tetradecanoylphorbol Acetate co-treated with Plant Preparations] results in increased phosphorylation of MAPK3 protein (PMID 12115659)
- capsiate analog inhibits the reaction [[Tetradecanoylphorbol Acetate co-treated with Plant Preparations] results in increased degradation of NFKBIA protein] (PMID 12115659)
- [Tetradecanoylphorbol Acetate co-treated with Plant Preparations] results in increased degradation of NFKBIA protein (PMID 12115659)
- [Isosorbide Dinitrate co-treated with Plant Preparations] results in increased expression of NOS3 mRNA (PMID 15719745)
- [pifithrin results in increased susceptibility to Plant Preparations] which results in increased cleavage of PARP1 protein (PMID 29698619)
- Plant Preparations inhibits the reaction [[Tetradecanoylphorbol Acetate co-treated with Calcimycin] results in increased expression of TNF mRNA] (PMID 24131540)
- Plant Preparations inhibits the reaction [[Tetradecanoylphorbol Acetate co-treated with Calcimycin] results in increased expression of TNF protein] (PMID 24131540)
- Plant Preparations promotes the reaction [Plant Preparations results in increased secretion of TNF protein] (PMID 12127238)
- Plant Preparations inhibits the reaction [TSHB protein binds to TSHR protein] (PMID 14759065)
- Plant Preparations inhibits the reaction [[Tetradecanoylphorbol Acetate co-treated with Calcimycin] results in increased expression of TSLP mRNA] (PMID 24131540)
- Plant Preparations inhibits the reaction [[Tetradecanoylphorbol Acetate co-treated with Calcimycin] results in increased expression of TSLP protein] (PMID 24131540)

Effects on cell and tissue processes:
- [pifithrin results in increased susceptibility to Plant Preparations] which results in increased apoptotic process, in Hep G2 Cells (PMID 29698619)
- Plant Preparations results in increased apoptotic process, in Colon, Cell Line, Tumor (PMID 24685566)
- Plant Preparations results in increased apoptotic process, in Hepatocytes, Cell Line, Tumor (PMID 29698619)
- [pifithrin results in increased susceptibility to Plant Preparations] which results in decreased cell growth, in Hep G2 Cells (PMID 29698619)
- Plant Preparations results in decreased cell growth, in Hepatocytes, Cell Line, Tumor (PMID 29698619)
- Plant Preparations inhibits the reaction [Copper results in decreased cell population proliferation], in Neuroglia, Cell Line, Tumor (PMID 25134866)
- Plant Preparations affects cellular response to DNA damage stimulus, in Hep G2 Cells (PMID 23747414)
- Plant Preparations affects DNA metabolic process, in Hep G2 Cells (PMID 23747414)
- Plant Preparations results in increased negative regulation of mitotic cell cycle, in Colon, Cell Line, Tumor (PMID 24685566)
- A2M protein inhibits the reaction [Plant Preparations results in increased positive regulation of apoptotic process], in Liver, Cell Line (PMID 27262837)
- LRP1 protein promotes the reaction [Plant Preparations results in increased positive regulation of apoptotic process], in Liver, Cell Line (PMID 27262837)
- Plant Preparations results in increased positive regulation of apoptotic process, in Liver, Cell Line (PMID 27262837)
- 3-methyladenine inhibits the reaction [Plant Preparations results in increased positive regulation of autophagy], in Hep G2 Cells (PMID 25289774)
- Plant Preparations results in increased positive regulation of autophagy, in Hep G2 Cells (PMID 25289774)
- Plant Preparations inhibits the reaction [Paraquat results in increased positive regulation of cell death], in Lung, Cell Line, Tumor (PMID 26597533)
- Plant Preparations results in increased positive regulation of cell death, in Lung, Epithelium, Cell Line (PMID 27262837)
- Plant Preparations results in increased positive regulation of cell death, in Kidney, Cell Line (PMID 27262837)
- Plant Preparations results in increased positive regulation of cell death, in Mammary Glands, Human, Cell Line (PMID 27262837)
- Plant Preparations results in increased positive regulation of cell death, in MCF-7 Cells (PMID 27262837)
- LRP1 protein promotes the reaction [Plant Preparations results in increased positive regulation of JNK cascade], in Liver, Cell Line (PMID 27262837)
- Plant Preparations results in increased positive regulation of JNK cascade, in Liver, Cell Line (PMID 27262837)
- Plant Preparations results in decreased positive regulation of mitochondrial membrane potential, in Hep G2 Cells (PMID 25289774)
- Plant Preparations results in increased positive regulation of protein import into nucleus, in Lung, Cell Line, Tumor (PMID 26597533)
- [Plant Preparations results in increased positive regulation of protein import into nucleus] which affects the localization of NFE2L2 protein, in Lung, Cell Line, Tumor (PMID 26597533)
- Acetylcysteine inhibits the reaction [Plant Preparations results in increased positive regulation of reactive oxygen species biosynthetic process], in Hep G2 Cells (PMID 25289774)
- Plant Preparations inhibits the reaction [Paraquat results in increased positive regulation of reactive oxygen species biosynthetic process], in Lung, Cell Line, Tumor (PMID 26597533)
- Plant Preparations results in increased positive regulation of reactive oxygen species biosynthetic process, in Hep G2 Cells (PMID 25289774)
- Plant Preparations results in increased positive regulation of transcription from RNA polymerase II promoter in response to oxidative stress, in Lung, Cell Line, Tumor (PMID 26597533)
- [pifithrin results in increased susceptibility to Plant Preparations] which results in increased reactive oxygen species biosynthetic process, in Hep G2 Cells (PMID 29698619)
- Plant Preparations results in increased reactive oxygen species biosynthetic process, in Hepatocytes, Cell Line, Tumor (PMID 29698619)
- Plant Preparations affects regulation of mitochondrial membrane potential, in Colon, Cell Line, Tumor (PMID 24685566)
- Plant Preparations results in decreased response to oxidative stress (PMID 12548304)
